Pathway figure: Strategies to overcome anti-angiogenic therapy resistance
Paper: Potential Therapeutic Strategies for Lung and Breast Cancers through Understanding the Anti-Angiogenesis Resistance Mechanisms. Wafaa S. Ramadan, et al. Int J Mol Sci. 2020 Jan;21(2):565. PMC7014257, F2
Automatic matches of the figure's words to Homo sapiens gene names (unchecked): VEGFA, TAM, CCL18, DAB2, EPHA2

Caption: Strategies to overcome anti-angiogenic therapy resistance. Resistance to anti-angiogenic drugs in lung cancer (right) could be delayed by (1) the natural compound EGCG, which exerts its antiangiogenic effect by suppressing the expression of VEGF-A and HIF-1α and increasing the expression of angiogenesis inhibitor endostatin in cancer cells; (2) the combination of bevacizumab with immunotherapy, such as the adoptive transfer of cytokine-induced killer cells; (3) the inhibition of angiogenic VEGFR co-receptors NP1 and NP2 through histone deacetylase inhibitor SAHA; (4) the inhibition of the translation of VEGF-A mRNA in lung cancer cell and VEGFR-2 and VEGFR-3 mRNA in endothelial cells with microRNA-128; and (5) the use of the multi tyrosine kinase inhibitor nintedanib, which targets VEGFR1, VEGFR2, VEGFR3, PDGF, and FGFR. On the other hand, for breast cancer (right), the strategies to overcome anti-angiogenic therapy resistance include (1) the use of green tea extract EGCG to decrease the expression of VEGF transcription modulator PKC; (2) the combination of antiangiogenic antibody CVX-241 with the anti-programmed death-ligand 1 (anti-PD-L1) antibody; (3) the combination of bevacizumab with camptothecin which inhibits HIF-1α; (4) the use of epigenetic modulator SAHA to suppress VEGF-C expression; (5) the blocking of chemokine CCL18, which is secreted by TAM, and CCL18 receptor on endothelial cells; and (6) the inhibition of the signal transduction pathway of VEGFR2 in endothelial cells through the down-regulation of signaling regulators (Ephrin type-B receptor 2) EphB2 and Disabled homolog 2 (Dab2). Abbreviations: EGCG, epigallocatechin-3-O-gallate; VEGF, vascular endothelial growth factor; HIF-1α, hypoxia inducible factor-1α; SAHA, suberanilohydroxamic acid; HDAC, histone deacetylase; NP1, neuropilin1; NP2, neuropilin2; miR, microRNA; PDGF, platelet-derived growth factor receptor; FGFR, fibroblast growth factor receptor; Ang2, angiopoietin 2; PD-L1, programmed death-ligand 1; PLC-γ, phospholipase C-γ; PKC, protein kinase C; and TAM, tumor-associated macrophage.
